One subsystem of Parageobacillus thermoglucosidasius NCIMB 11955 genome-scale model (BioModels BIOMD0000001084), a genome-scale metabolic model of Parageobacillus thermoglucosidasius: 18 reactions and 22 genes.

1. UTP:alpha-D-glucose-1-phosphate uridylyltransferase, EC 2.7.7.9, 2.7.7.64
   UTP + D-Glucose => Pyrophosphate + UDP-glucose + H+  (cytosol)
   Genes: RTMO02542 or RTMO02543 or RTMO00242 or RTMO02540 or RTMO02020
   Rhea 19889; KEGG R00289; MetaNetX MNXR143121

2. Acetaldehyde:NAD+ oxidoreductase, EC 1.2.1.3
   H2O + NAD+ + Acetaldehyde => Acetate + NADH + 2 H+  (cytosol)
   Genes: RTMO02613 or RTMO03923 or RTMO02577 or RTMO02625 or RTMO03151 or RTMO00551 or RTMO01884
   Rhea 25294; KEGG R00710; MetaNetX MNXR95749

3. Galactosylglycerol galactohydrolase, EC 3.2.1.22
   H2O + 3-beta-D-Galactosyl-sn-glycerol <=> Glycerol + D-Galactose  (cytosol)
   Genes: RTMO02513
   KEGG R01104; MetaNetX MNXR100115

4. 3-O-alpha-D-Galactosyl-1D-myo-inositol galactohydrolase, EC 3.2.1.22
   alpha-D-Galactosyl-(1->3)-1D-myo-inositol + H2O <=> D-Galactose + myo-Inositol  (cytosol)
   Genes: RTMO02513
   KEGG R06093, R01194

5. Melibiitol galactohydrolase, EC 3.2.1.22
   Melibiitol + H2O <=> D-Galactose + D-Sorbitol  (cytosol)
   Genes: RTMO02513
   KEGG R02926; MetaNetX MNXR101463

6. ATP:glycerol 3-phosphotransferase, EC 2.7.1.30
   Glycerol + ATP => H+ + ADP + sn-Glycerol  (cytosol)
   Genes: RTMO03692
   Rhea 21644; KEGG R00847; MetaNetX MNXR100348

7. acyl-CoA:sn-glycerol-3-phosphate 1-O-acyltransferase, EC 2.3.1.15
   sn-Glycerol + Generic Acyl-CoA <=> CoA + 1-Acyl-sn-glycerol 3-phosphate  (cytosol)
   Genes: RTMO05987
   KEGG R00851

8. acyl-CoA:1-acyl-sn-glycerol-3-phosphate 2-O-acyltransferase, EC 2.3.1.51
   1-Acyl-sn-glycerol 3-phosphate + Generic Acyl-CoA <=> CoA + Phosphatidate  (cytosol)
   Genes: RTMO05988
   KEGG R02241

9. glycerol:NAD+ 2-oxidoreductase, EC 1.1.1.6
   Glycerol + NAD+ <=> Glycerone + NADH + H+  (cytosol)
   Genes: RTMO01554 or RTMO03920
   Rhea 13769; KEGG R01034; MetaNetX MNXR100326

10. Epimelibiose galactohydrolase, EC 3.2.1.22
   H2O + Epimelibiose => D-Galactose + D-Mannose  (cytosol)
   Genes: RTMO02513
   KEGG R01329, R06142

11. D-Glyceraldehyde:NAD+ oxidoreductase, EC 1.2.1.3
   H2O + NAD+ + D-Glyceraldehyde <=> D-Glycerate + NADH + 2 H+  (cytosol)
   Genes: RTMO02625 or RTMO02613 or RTMO01884 or RTMO03151 or RTMO00551 or RTMO03923 or RTMO02577
   Rhea 30783; KEGG R01752; MetaNetX MNXR100310

12. ATP:(R)-glycerate 3-phosphotransferase, EC 2.7.1.31
   ATP + D-Glycerate => 3-Phospho-D-glycerate + ADP  (cytosol)
   Genes: RTMO02852 or RTMO00257
   Rhea 23516; KEGG R01514; MetaNetX MNXR100328

13. ATP:(R)-glycerate 2-phosphotransferase, EC 2.7.1.31, 2.7.1.165
   ATP + D-Glycerate => 2-Phospho-D-glycerate + ADP  (cytosol)
   Genes: RTMO00724 or RTMO02852 or RTMO05107 or RTMO00257
   KEGG R08572; MetaNetX MNXR100329

14. 4-Aminobutyraldehyde:NAD+ oxidoreductase, EC 1.2.1.3
   H2O + 4-Aminobutanal + NADP+ => 4-Aminobutanoate + NADPH + 2 H+  (cytosol)
   Genes: RTMO03923 or RTMO02577 or RTMO02613 or RTMO03151 or RTMO02625 or RTMO01884 or RTMO00551
   Rhea 30803; KEGG R01986; MetaNetX MNXR94991

15. (S)-Methylmalonate semialdehyde:NAD+ oxidoreductase, EC 1.2.1.3
   H2O + (S)-Methylmalonate semialdehyde + NAD+ => Methylmalonate + NADH + H+  (cytosol)
   Genes: RTMO03151 or RTMO00551 or RTMO03923 or RTMO02577 or RTMO02625 or RTMO02613 or RTMO01884
   Rhea 31043; KEGG R03869; MetaNetX MNXR95762

16. Manninotriose hydrolysis, EC 3.2.1.22
   manninotriose + H2O => melibiose + D-Galactose  (cytosol)
   Genes: RTMO02513
   KEGG R05549, R06096

17. melibiose galactohydrolase, EC 3.2.1.22
   melibiose + H2O => D-Galactose + D-Glucose  (cytosol)
   Genes: RTMO02513
   KEGG R01101, R06091

18. Stachyose hydrolysis, EC 3.2.1.22
   Raffinose + UDP-D-galactose => Stachyose + UDP  (cytosol)
   Genes: RTMO02513
   KEGG R06152, R03634

Subsystem: 00561 - Glycerolipid metabolism